Type: protein
Organism: Homo sapiens

Curated causal relations that act on it:
1. sphingosine 1-phosphate (small molecule) up-regulates the activity of [this protein] by chemical activation.
  Evidence (PMID 10753843; Homo sapiens): These results indicate that EDG-6 is a high affinity receptor for SPP, which couples to a G(i/o) protein, resulting in the activation of growth-related signaling pathways

Regulated entity: S1PR4
Identifier: O95977
Protein name: Sphingosine 1-phosphate receptor 4